MNXR109381: reduced ferredoxin:dinitrogen oxidoreductase (ATP-hydrolysing)

Reaction: H2 + 8 an oxidized ferredoxin [iron-sulfur] cluster + 6 H(+) + 16 ADP + 2 NH4(+) + 16 phosphate = 8 a reduced ferredoxin [iron-sulfur] cluster + 16 ATP + N2 + 16 H2O
Mass and charge balanced.
Compounds:
- H2 (MNXM1108018; chebi:18276), H2, charge 0, SMILES [H][H]
- an oxidized ferredoxin [iron-sulfur] cluster (MNXM178; metacycM:Oxidized-ferredoxins), Fe2S2*8, charge 2, SMILES [*][*][Fe+3]1([*][*])[S-2][Fe+3]([*][*])([*][*])[S-2]1
- H(+) (MNXM1; mnx:PROTON), H, charge 1, SMILES [H+]
- ADP (MNXM40333; chebi:456216), C10H12N5O10P2, charge -3, SMILES NC1=NC=NC2=C1N=CN2[C@@H]1O[C@H](COP(=O)([O-])OP(=O)([O-])[O-])[C@@H](O)[C@H]1O
- NH4(+) (MNXM729302; chebi:28938), H4N, charge 1, SMILES [H][N+]([H])([H])[H]
- phosphate (MNXM9; chebi:43474), HO4P, charge -2, SMILES [H]OP(=O)([O-])[O-]
- a reduced ferredoxin [iron-sulfur] cluster (MNXM169; metacycM:Reduced-ferredoxins), Fe2S2*8, charge 1, SMILES [*][*][Fe+2]1([*][*])[S-2][Fe+3]([*][*])([*][*])[S-2]1
- ATP (MNXM3; chebi:30616), C10H12N5O13P3, charge -4, SMILES NC1=NC=NC2=C1N=CN2[C@@H]1O[C@H](COP(=O)([O-])OP(=O)([O-])OP(=O)([O-])[O-])[C@@H](O)[C@H]1O
- N2 (MNXM51036; chebi:17997), N2, charge 0, SMILES N#N
- H2O (WATER; mnx:WATER), H2O, charge 0, SMILES [H]O[H]
EC numbers: 1.18.6.1 (nitrogenase)

The same reaction in each source database:
- KEGG R05185 (reduced ferredoxin:dinitrogen oxidoreductase (ATP-hydrolysing)): 16 ATP + Nitrogen + 8 Reduced ferredoxin + 8 H+ + 16 H2O <=> 16 Orthophosphate + 16 ADP + 8 Oxidized ferredoxin + 2 Ammonia + Hydrogen
- MetaCyc NITROGENASE-RXN: 8 a reduced ferredoxin [iron-sulfur] cluster + N2 + 16 ATP + 16 H2O => 8 an oxidized ferredoxin [iron-sulfur] cluster + H2 + 2 ammonium + 16 ADP + 16 phosphate + 6 H+
- ModelSEED rxn06874 (reduced ferredoxin:dinitrogen oxidoreductase (ATP-hydrolysing); R05185): 16 H2O + 16 ATP + N2 + 8 Reducedferredoxin = 16 ADP + 16 Phosphate + 2 NH3 + 6 H+ + 8 Oxidizedferredoxin + H2
